nootkatone
Mus musculus, Comparative Toxicogenomics Database, MeSH C050302

Interactions in context:
- nootkatone binds to and results in increased activity of OR5D18 protein (PMID 21142015)
